Category: integrin
Organism: Homo sapiens
Source: Surfaceome, functional category of intercellular communication
Parent category: receptor

Members (26):
ITGA1, ITGA10, ITGA11, ITGA2, ITGA2B, ITGA3, ITGA4, ITGA5, ITGA6, ITGA7, ITGA8, ITGA9, ITGAD, ITGAE, ITGAL, ITGAM, ITGAV, ITGAX, ITGB1, ITGB2, ITGB3, ITGB4, ITGB5, ITGB6, ITGB7, ITGB8